glra4a (ZFIN:ZDB-GENE-010410-3)
Organism: Danio rerio
Type: Gene Ontology causal activity model

Annotated activities:
- glra4a has extracellularly glycine-gated chloride channel activity [direct assay: PMID 11274795]
- glra4a has extracellularly glycine-gated ion channel activity [direct assay: PMID 30323738]
- glra4a acts causally upstream of or within response to amino acid [direct assay: PMID 11274795]
- glra4a acts causally upstream of or within chloride transport [direct assay: PMID 11274795]
- glra4a acts causally upstream of or within startle response [mutant phenotype: PMID 29445326]
- glra4a acts causally upstream of or within central nervous system development [mutant phenotype: PMID 16763051]
- glra4a acts causally upstream of or within regulation of neuron differentiation [mutant phenotype: PMID 16763051]
- glra4a acts causally upstream of or within thigmotaxis [mutant phenotype: PMID 29445326]